RHEA:37239: 2',3'-cyclic-nucleotide 3'-phosphodiesterase

Enzyme classification: EC 3.1.4.37, 2',3'-cyclic-nucleotide 3'-phosphodiesterase
Equation: 2',3'-cyclophospho-UMP + H2O = uridine 2'-phosphate + H(+)
Left side:
- 2',3'-cyclophospho-UMP [2',3'-cyclic UMP(1−)]: CHEBI:60873; formula C9H10N2O8P, charge -1; SMILES O=c1ccn([C@@H]2O[C@H](CO)[C@H]3OP(=O)([O-])O[C@H]32)c(=O)[nH]1
- H2O [water]: CHEBI:15377; formula H2O, charge 0; SMILES O
Right side:
- uridine 2'-phosphate [uridine 2'-phosphate(2−)]: CHEBI:77802; formula C9H11N2O9P, charge -2; SMILES O=c1ccn([C@@H]2O[C@H](CO)[C@@H](O)[C@H]2OP(=O)([O-])[O-])c(=O)[nH]1
- H(+) [hydron]: CHEBI:15378; formula H, charge 1; SMILES [H+]
Reaction SMILES (left to right): O=C1C=CN([C@@H]2O[C@H](CO)[C@H]3OP(=O)([O-])O[C@H]32)C(=O)N1.[H]O[H]>>O=C1C=CN([C@@H]2O[C@H](CO)[C@@H](O)[C@H]2OP(=O)([O-])[O-])C(=O)N1.[H+]
Status: approved, chemically balanced.
Gene Ontology function: GO:0004113 2',3'-cyclic-nucleotide 3'-phosphodiesterase activity
Cross-references: MetaCyc RXN-12060
Specific form of: a nucleoside 2',3'-cyclic phosphate + H2O = a nucleoside 2'-phosphate + H(+) (RHEA:14489)

Enzymes curated in Swiss-Prot (7 proteins, 7 organisms):
- Arabidopsis thaliana (Mouse-ear cress): At4g18930, Cyclic phosphodiesterase (O04147; physiological direction left-to-right; experimental; PMID:9148938)
- Saccharomyces cerevisiae (strain ATCC 204508 / S288c) (Baker's yeast): CPD1, 2',3'-cyclic-nucleotide 3'-phosphodiesterase (P53314; physiological direction left-to-right; experimental; PMID:10734185, PMID:7929175)
- Bos taurus (Bovine): CNP, Myelin protein CNP (P06623; physiological direction left-to-right; curator inference; PMID:6272743)
- Homo sapiens (Human): CNP, Myelin protein CNP (P09543; physiological direction left-to-right; by similarity)
- Mus musculus (Mouse): Cnp, Myelin protein CNP (P16330; physiological direction left-to-right; by similarity)
- Pongo abelii (Sumatran orangutan) (Pongo pygmaeus abelii): CNP, Myelin protein CNP (Q5RFD0; physiological direction left-to-right; by similarity)
- Rattus norvegicus (Rat): Cnp, Myelin protein CNP (P13233; physiological direction left-to-right; by similarity)

Literature: PMID:10734185
